SARS-CoV-1 activates/modulates innate immune responses (part 1 of 2)

Organism: Homo sapiens
Source: Reactome R-HSA-9692916

Coronaviruses (CoVs) are positive-sense RNA viruses that replicate in the interior of double membrane vesicles (DMV) in the cytoplasm of infected cells (Stertz S et al. 2007; Knoops K et al. 2008). The viral replication and transcription are facilitated by virus-encoded non-structural proteins (SARS-CoV-1 nsp1–nsp16) that assemble to form a DMV-bound replication-transcription complex (RTC). The replication strategy of CoVs can generate both single-stranded RNA (ssRNA) and double-stranded RNA (dsRNA) species, that may act as pathogen-associated molecular patterns (PAMPs) recognized by pattern recognition receptor (PRR) such as toll-like receptor 7 (TLR7) and TLR8, antiviral innate immune response receptor RIG-I (also known as DEAD box protein 58, DDX58) and interferon-induced helicase C domain-containing protein 1 (IFIH1, also known as MDA5) (Cervantes-Barragan L et al. 2007; Chen Y et al. 2009, 2011; Daffis S et al. 2010; Li Y et al. 2013). The activated PRRs trigger signaling pathways to produce type I and type III interferons IFNs and proinflammatory mediators that perform antiviral functions. This Reactome module describes the mechanisms underlying PRR-mediated sensing of the severe acute respiratory syndrome coronavirus type 1 (SARS-CoV-1) infection. First, endosomal recognition of viral ssRNA occurs by means of TLR7 and TLR8 which detect GU-rich ssRNA sequences. Specifically, GU-rich ssRNA oligonucleotides derived from SARS-CoV-1 stimulated mononuclear phagocytes to release considerable levels of pro‑inflammatory cytokines TNF‑a, IL‑6 and IL‑12 via TLR7 and TLR8 (Li Y et al. 2013). Second, SARS-CoV-1 dsRNA replication intermediates can be recognized by cytoplasmic receptors DDX58 and IFIH1 which bind to mitochondrial antiviral-signaling protein (MAVS, IPS-1) to induce the IFN-mediated antiviral response. In addition, the module shows an antiviral function of interferon-induced protein with tetratricopeptide repeats 1 (IFIT1) that directly binds and sequesters viral single-stranded uncapped 5′-ppp RNA and cap-0 RNA (Daffis S et al. 2010). This module also describes several strategies developed by SARS-CoV-1 to evade or alter host immunity, including escaping innate immune sensors, inhibiting IFN production and signaling, and evading antiviral function of IFN stimulated gene (ISG) products. For example, viral dsRNA replication intermediates derived from SARS‑CoV‑1 were shown to associate with RTC bound to double membrane vesicles, which protected viral RNA from sensing by DDX58 or IFIH1 (Stertz S et al. 2007; Knoops K et al. 2008). Further, SARS-CoV-1 encodes nsp14 and nsp16 which possess guanine-N7-methyltransferase activity and 2’-O-methyl-transferase activity respectively (Chen Y et al. 2009, 2011). SARS-CoV-1 nsp14 generates 5' cap-0 viral RNA (m7GpppN, guanine N7-methylated) and nsp16 further methylates cap-0 viral RNA. These viral RNA modifications mimic the 5'-cap structure of host mRNAs allowing the virus to efficiently evade recognition by cytosolic DDX58 and IFIH1 (Chen Y et al. 2009, 2011; Daffis S et al. 2010). The nsp16-mediated ribose 2′-O-methylation of viral RNA also blocks the antiviral function of IFIT1 complexes (Menachery VD et al. 2014). Further, the uridylate‐specific endoribonuclease (EndoU) activity of viral nsp15 degrades viral RNA to hide it from innate immune sensors (Bhardwaj K et al. 2006; Ricagno S et al. 2006). Moreover, SARS-CoV-1 encodes several proteins that directly bind to host targets associated with SARS‑CoV‑1 infection and cytokine production (Frieman M et al. 2009; Hu Y et al. 2017; Kopecky-Bromberg SA et al. 2007; Lindner H et al. 2005; Siu KL et al. 2009). This Reactome module describes several such binding events and their consequences. For example, as a de-ubiquitinating enzyme, viral nsp3 binds to and removes polyubiquitin chains of signaling proteins such as TRAF3, TRAF6, STING, IkBA, and IRF3 thereby modulating the formation of signaling complexes and the activation of IRF3/7 and NFkappaB (Sun L et al. 2012; Chen X et al. 2014; Li SW et al. 2016). This inhibits IFN production downstream of TLR7/8, DDX58, IFIH1, MAVS and STING signaling pathways. Binding of SARS-CoV-1 nucleocapsid (N) protein to E3 ubiquitin ligase TRIM25 inhibits TRIM25-mediated DDX58 ubiquitination and DDX58-mediated signaling pathway (Hu Y et al. 2017). Next, SARS‑CoV‑1 membrane (M) protein targets IBK1/IKBKE and TRAF3 to prevent the formation of the TRAF3:TANK:TBK1/IKBKE complex and thereby inhibits TBK1/IKBKE‑dependent activation of IRF3/IRF7 transcription factors downstream of DDX58, IFIH1 and adaptor MAVS (Siu KL et al. 2009; 2014). The ion channel activities of open reading frame 3a (orf3a or 3a) and E contribute to activation of the NLRP3 inflammasome leading to highly inflammatory pyroptotic cell death (Nieto‑Torres JL et al. 2015; Chen IY et al. 2019; Yue Y et al. 2018). Viral 3a promoted the NLRP3-mediated formation of PYCARD (ASC) speck by interaction with both TRAF3 and PYCARD (ASC) (Siu KL et al. 2019). Binding of 3a to caspase-1 (CASP1) enhanced CASP1-mediated cleavage of interleukin 1 beta (IL‑1β) downstream of the NLRP3 inflammasome pathway (Yue Y et al. 2018). Like 3a, SARS-CoV-1 8b was found to bind to NLRP3 activating the NLRP3 inflammasome and triggering IL‑1β release (Shi CS et al. 2019). 8b was also shown to bind IRF3, inhibiting subsequent IRF3 dimerization (Wong et al. 2018). At the plasma membrane, binding of SARS-CoV-1 7a to host BST2 disrupts the antiviral tethering function of BST2 which restricts the release of diverse mammalian enveloped viruses (Taylor JK et al. 2015). SARS-CoV-1 9b (orf9b) inhibits the MAVS-mediated production of type I IFNs by targeting TOMM70 on the mitochondria (Jiang HW et al. 2020). SARS-CoV-1 6 (orf6) inhibits the IFN signaling pathway by tethering karyopherins KPNA2 and KPNB1 to the endoplasmic reticulum (ER)/Golgi intermediate compartment (ERGIC) and thus blocking the KPNA1:KPNB1-dependent nuclear import of STAT1 (Frieman M et al. 2007). Binding of SARS-CoV-1 nsp1 to peptidyl-prolyl isomerases (PPIases) and calcipressin-3 (RCAN3) significantly activates the cyclophilin A/NFAT pathway, ultimately enhancing the induction of the IL-2 promoter (Pfefferle et al, 2011; Law et al, 2007). At last, SARS‑CoV‑1 3b, after translocating to the nucleus, binds to transcription factor RUNX1 and increases its promoting activity (Varshney et al, 2012).
References, PMID: 28466096, 17035307, 22046132, 26331680, 26378163, 19208801, 23123977, 22312431, 18798692, 17108024, 30761102, 22253733, 27164085, 24622840, 27712625, 19380580, 16828802, 22572391, 24478444, 17210170, 16882730, 24509444, 19369340, 16985170, 22022266, 21085181, 16306591, 31034780, 31231549, 30185776, 29294448, 31226023, 28148787, 32728199

Part of: SARS-CoV-1-host interactions

Steps, following the curated links (steps without a link are placed after those that make their inputs), 30 in all:

Step 1. SARS-CoV-1 3a tetramerizes
Inputs: 4 O-glycosyl 3a
Outputs: O-glycosyl 3a tetramer
Takes place in: plasma membrane
Activators (+): RIPK3:O-glycosyl 3a
SARS-CoV-1 viroporin 3a is a membrane-bound protein that translocates to the plasma membrane and, via shedding, to other cells. It forms a homotetrameric inward-rectifying potassium ion channel by itself, causing apoptotic or necrotic cell death (Lu et al. 2006; Chan CM et al. 2009; Yue Y et al, 2018). The cysteine-rich domain of 3a is involved in the formation of dimers and tetramers to generate the ion channel (Lu et al. 2006; Chan CM et al. 2009). Moreover, Cys133 is required for the 3a oligomerization (Lu et al. 2006). Structural studies of ion channels formed in lipid nanodiscs by SARS-CoV-2 3a, an ortholog of SARS-CoV-1 3a, confirm the formation of homo-dimers and -tetramers (Kern DM et al. 2020). The oligomerization process is greatly enhanced when receptor-interacting serine/threonine-protein kinase 3 (RIPK3) binds to 3a monomers (Yue et al, 2018). The RIPK3 oligomerization ability does not depend on its kinase activity, as a dead form induced necrotic cell death to a similar extent as WT RIPK3 when co-expressed with SARS-Cov-1 3a in human embryonic kidney 293T cells (Yue Y et al, 2018).
Where:
  O-glycosyl 3a: with O-glycosyl-L-threonine
  O-glycosyl 3a tetramer = complex of 4 O-glycosyl 3a
  RIPK3:O-glycosyl 3a = complex of RIPK3, O-glycosyl 3a
References, PMID: 19398035, 30185776, 32587976, 16894145, 23483519
Leads to: step 2

Step 2. SARS-CoV-1 3a tetramer induces potassium efflux
Inputs: K+ [cytosol]
Outputs: K+ [extracellular region]
Catalysed by: O-glycosyl 3a tetramer [plasma membrane], inward rectifier potassium channel activity
This Reactome event shows the SARS‑CoV‑1 viroporin 3a‑triggered potassium (K+) efflux across the plasma membrane.
SARS-CoV-1 viroporin 3a is a membrane protein that can translocate to the plasma membrane and, via shedding, to other cells. The cytoplasmic domain of 3a contains the tyrosine based sorting motif (YXXΦ, where X can be any residue and Φ is a residue with a bulky hydrophobic side chain) which is responsible for Golgi to plasma membrane transport (Minakshi R & Padhan K 2014). In the membranes, 3a forms a homotetrameric inward-rectifying potassium ion channel which is inhibited by barium ions and 4-aminopyridine (Chan CM et al. 2009; Chien TH et al. 2013). The ion channel activity of 3a is linked to SARS-CoV-1-induced cell death in various mammalian cells (Law PTW et al. 2005; Freundt EC et al. 2010; Chan CM et al. 2009; Chien TH et al. 2013; Chen IY et al. 2019; Yue Y et al. 2018). Blocking potassium efflux from the cell impaired the ability of viral 3a protein to induce the caspase-dependent extrinsic apoptotic signalling pathway (Chan CM et al, 2009; Chien TH et al, 2013). In addition, membrane-bound 3a oligomers were found to activate the NLRP3 inflammasome and interleukin 1 beta (IL-1β) secretion via potassium efflux causing necrotic cell death (Chen IY et al. 2019; Yue Y et al. 2018). These data suggest that the ion channel activity of SARS-CoV-1 3a oligomers regulates both non-lytic apoptosis and highly inflammatory pyroptosis.Further, mutagenesis studies revealed that membrane association (Ren Y et al. 2020) and ion channel activities (Yue Y et al. 2018) of SARS-CoV-1 3a are involved but not critical for triggering cell death suggesting that 3a can also induce apoptotic or pyroptotic cell death in a membrane-independent manner (Ren Y et al. 2020).
References, PMID: 19398035, 24762043, 19889773, 30185776, 30761102, 32555321, 23483519, 15958670
Follows, from another pathway: 3a localizes to the cell membrane (in Maturation of protein 3a)

Step 3. SARS-CoV-1 6 binds KPNA2
Inputs: 6(1-63) [endoplasmic reticulum-Golgi intermediate compartment membrane] + KPNA2 [cytosol]
Outputs: 6:KPNA2 [endoplasmic reticulum-Golgi intermediate compartment membrane]
Accessory protein orf6 (6) of severe acute respiratory syndrome coronavirus type 1 (SARS‑CoV‑1) inhibits the interferon signaling pathway by blocking the nuclear import of signal transducer and activator of transcription 1 (STAT1) (Kopecky‑Bromberg SA et al. 2007; Frieman M et al. 2007). STAT1 translocation to the nucleus is mediated by importin subunit α‑5 (also known as karyopherin subunit α‑1 or KPNA1) (McBride KM et al. 2002; Nardozzi J et al. 2010). KPNA1 recognizes and binds the unique nonclassical nuclear localization signal (NLS) sequence of STAT1, which is exposed only upon phosphorylation‑induced dimerization of STAT1 (Nardozzi J et al. 2010; Fagerlund R et al. 2002; McBride KM et al. 2002). Like other members of the importin α family, NLS‑cargo‑bound KPNA1 recruits the receptor importin subunit β‑1 (karyopherin subunit beta 1 or KPNB1) via the N‑terminal importin β binding (IBB) domain of KPNA1 (Cingolani G et al. 1999). The formed NLS‑cargo:KPNA:KPBN1 complex then passes through a nuclear pore complex (McBride KM et al. 2002; Chook YM & Süel KE 2011). SARS‑CoV‑1 orf6 binds importin subunit α‑1 (KPNA2), which also functions as an adapter protein for KPNB1 (Frieman M et al. 2007). Unlike KPNA1, KPNA2 is not involved in the translocation of activated STAT1 complexes into the nucleus (Frieman M et al. 2007). The viral 6 protein is localized to the endoplasmic reticulum (ER)/Golgi intermediate compartment (ERGIC) in infected cells where it binds cytosolic KPNA2. The binding of KPNA2 to 6 allows KPNB1 to be tethered to the 6:KPNA2 complex on ERGIC thus limiting free KPNB1 in the cytoplasm (Frieman M et al. 2007). SARS‑CoV‑1 6 is thought to block the nuclear import of STAT1 by tethering KPNA2 and KPNB1 to ERGIC and reducing the STAT1:KPNA1:KPNB1 complex formation (Frieman M et al. 2007). Similar findings were reported for SARS‑CoV‑2 orf6 which selectively interacted with KPNA2 to block IRF3 nuclear translocation (Xia H et al. 2020).
Where:
  6:KPNA2 = complex of 6(1-63), KPNA2
References, PMID: 10353244, 17108024, 21029754, 11927559, 32979938, 17596301, 20643137, 12048190
Leads to: step 4

Step 4. 6:KPNA2 binds KPNB1
Inputs: 6:KPNA2 [endoplasmic reticulum-Golgi intermediate compartment membrane] + KPNB1 [cytosol]
Outputs: KPNA2:KPNB1:6 [endoplasmic reticulum-Golgi intermediate compartment membrane]
Severe acute respiratory syndrome coronavirus type 1 (SARS-CoV-1) encodes an accessory protein orf6 which inhibits the type I interferon signaling by blocking the nuclear import of signal transducer and activator of transcription 1 (STAT1) (Kopecky-Bromberg SA et al. 2007; Frieman M et al. 2007). Translocation of activated STAT1 to the nucleus is mediated by importin subunit α-5 (also known as karyopherin subunit α-1 or KPNA1) (McBride KM et al. 2002; Nardozzi J et al. 2010). KPNA1 recognizes and binds the unique nonclassical nuclear localization signal (NLS) sequence of STAT1, which is exposed only upon phosphorylation-induced dimerization of STAT1 (Nardozzi J et al. 2010; Fagerlund R et al. 2002; McBride KM et al. 2002). Like other members of the importin α family, NLS-cargo-bound KPNA1 recruits the receptor importin subunit β-1 (karyopherin subunit β-1 or KPNB1) via the N-terminal importin β binding (IBB) domain of KPNA1 (Cingolani G et al. 1999). The formed NLS-cargo:KPNA1:KPNB1 complex is targeted to the nuclear pore complex (NPC) and then passes through nuclear pores via the interaction of KPNB1 with phenylalanine-glycine repeats (FG- repeats) (Moroianu J et al. 1995; McBride KM et al. 2002; Otsuka S et al. 2008; Chook    YM & Süel KE. 2011). SARS-CoV-1 orf6 binds importin subunit α-1 (KPNA2), which also functions as an adapter protein for KPNB1 (Frieman M et al. 2007). Unlike KPNA1, KPNA2 is not involved in the translocation of activated STAT1 complexes into the nucleus (Frieman M et al. 2007). Further, the interaction of KPNA2 with the viral 6 protein localizes KPNA2 to the membranes of endoplasmic reticulum (ER)/Golgi intermediate compartment (ERGIC) where 6 is localized. The binding of KPNA2 to 6 allows KPNB1 to be tethered to the 6:KPNA2 complex on ERGIC thus limiting free KPNB1 in the cytoplasm (Frieman M et al. 2007). SARS-CoV-1 6 is thought to block the nuclear import of STAT1 by tethering KPNA2 and KPNB1 to ERGIC and reducing the STAT1:KPNA1:KPNB1 complex formation (Frieman M et al. 2007). Similar findings were reported for SARS-CoV-2 orf6 which selectively interacted with KPNA2 to block IRF3 nuclear translocation (Xia H et al. 2020).
Where:
  KPNA2:KPNB1:6 = complex of 6(1-63), KPNA2, KPNB1
References, PMID: 10353244, 7604027, 17108024, 21029754, 11927559, 32979938, 17596301, 18845677, 20643137, 12048190

Step 5. SARS-CoV-1 9b binds MAVS and PCBP2
Inputs: MAVS [mitochondrial outer membrane] + PCBP2 [cytosol] + 9b homodimer [mitochondrial outer membrane]
Outputs: 9b:PCBP2:MAVS [mitochondrial outer membrane]
The severe acute respiratory syndrome coronavirus type 1 (SARS-CoV-1) open reading frame-9b protein (ORF-9b or 9b) is an accessory protein that may have a function during virus assembly (Xu K, et al. 2009) and may influence virus-host interplay and pathogenesis (Shi CS et al. 2014; Jiang HW et al. 2020). SARS-CoV-1 9b is highly homologous to SARS-CoV-2 9b (Jiang HW et al. 2020; Gordon DE et al. 2020). Viral 9b of both SARS-CoV-1 and SARS-CoV-2 were found to localize to the membrane of mitochondria to suppress host innate immunity (Shi CS et al. 2014; Jiang HW et al. 2020; Gordon DE et al. 2020). Viral 9b targets the mitochondrial antiviral signaling protein (MAVS) signalosome (Shi CS et al. 2014). 9b was shown to recruit poly(rC) binding protein 2 (PCBP2) and the HECT domain E3 ligase AIP4 (ITCH) to trigger the K48-linked polyubiquitination and subsequent degradation of MAVS via the proteasomal pathway (Shi CS et al. 2014). The structural studies revealed that viral 9b forms a 2-fold symmetric dimer constructed from two adjacent twisted β sheets with an amphipathic surface, and a central hydrophobic cavity that is thought to be involved in membrane attachment (Meier C et al. 2006). Self-interactions of 9b were also shown by co-immunoprecipitation (CoIP) assay in human embryonic kidney (HEK 293T) cells (von Brunn A et al. 2007).
Where:
  9b homodimer = complex of 2 9b
  9b:PCBP2:MAVS = complex of MAVS, PCBP2, 9b homodimer
References, PMID: 17520018, 16843897, 33060197, 25135833, 19394665, 32728199
Leads to: step 6

Step 6. SARS-CoV-1 9b recruits ITCH to MAVS
Inputs: ITCH [cytosol] + 9b:PCBP2:MAVS [mitochondrial outer membrane] + K48-polyubiquitin [cytosol]
Outputs: 9b:K48polyUb-MAVS:PCBP2:ITCH [mitochondrial outer membrane]
Catalysed by: ITCH [cytosol], ubiquitin protein ligase activity (EC 2.3.2.-)
On viral infection poly(rC) binding protein 2 (PCBP2) binds mitochondrial antiviral signaling protein (MAVS or IPS-1) and recruits the HECT domain-containing E3 ligase AIP4 (or ITCH) (You F et al. 2009). ITCH catalyses K48-linked polyubiquitination to trigger degradation of MAVS via the proteasomal pathway. Severe acute respiratory syndrome coronavirus-1 (SARS-CoV-1) 9b (ORF9b) suppresses the MAVS-mediated signaling pathway by facilitating the recruitment of PCBP2 and ITCH to MAVS during viral infection (Shi CS et al. 2014).
Where:
  9b:K48polyUb-MAVS:PCBP2:ITCH = complex of ITCH, PCBP2, 9b homodimer, K48polyUb-MAVS
  K48polyUb-MAVS: with ubiquitinylated lysine at 371, ubiquitinylated lysine at 420
References, PMID: 19881509, 25135833

Step 7. SARS-CoV-1 dsRNA binds to RIG-I
Inputs: 2 DDX58 (RIGI) [cytosol] + SARS-CoV-1 gRNA:RTC:nascent RNA minus strand [double membrane vesicle viral factory outer membrane] + 2 ATP [cytosol]
Outputs: SARS-CoV-1 dsRNA intermediates:DDX58:ATP [double membrane vesicle viral factory outer membrane]
Inhibitors (-): RTC [double membrane vesicle viral factory outer membrane] (active unit: pp1ab-nsp16 (rep)(6776-7073), pp1ab-nsp14 (rep)(5903-6429))
Double‑stranded RNA (dsRNA), synthesized during the course of infection by RNA viruses as a byproduct of replication and transcription, acts as a potent trigger of the host innate antiviral response. In the cytoplasm of the infected cell, the presence of viral dsRNA is recognized by retinoic‑acid inducible gene I (RIG‑I)‑like receptors (RLR), such as antiviral innate immune response receptor RIG-I (RIG‑I, also known as DEAD box protein 58, DDX58). DDX58 recognizes short dsRNAs. The dsRNA length must be 19 bp or longer to induce DDX58‑mediated type I interferon (IFN)‑mediated response (Schlee M et al. 2009; Marq JB et al. 2010). Viral RNAs activates DDX58 by binding to its RNA helicase domain. This provokes a change in DDX58 conformation exposing the caspase activation and recruitment domain (CARD) leading to DDX58 oligomerization, allowing it to interact with mitochondrial antiviral‑signaling protein (MAVS, IPS‑1). Host mRNAs are 5'‑capped and 2'‑O‑methylated. These mRNA characteristics enable host mRNAs to escape from self‑recognition by DDX58 (Schlee M et al. 2009; Schmidt A et al. 2009; Schuberth‑Wagner C et al. 2015). Severe acute respiratory syndrome coronavirus type 1 (SARS‑CoV‑1) has developed a strategy to avoid recognition by DDX58. Viral dsRNA replication intermediates derived from SARS‑CoV‑1 were shown to associate with the replicase‑transcriptase complex (RTC) bound to double membrane vesicles, which protected viral RNA from host sensors (Stertz S et al. 2007; Knoops K et al. 2008). In addition, nonstructural protein 14 (nsp14) of SARS‑CoV‑1 possesses guanine‑N7‑methyltransferase activity that can mimic host 5'‑cap structure on the viral RNA (Chen Y et al. 2009). Nsp16 of SARS‑CoV-1 further modifies this cap with its 2’‑O‑methyl‑transferase activity, allowing the virus to efficiently evade recognition by DDX58 (RIG‑I) and MDA5 (Chen Y et al. 2011; Menachery VD et al. 2014; Daffis S et al. 2010). SARS‑CoV‑1 with a mutated nsp16 displays reduced virulence that is dependent on MDA5 sensing (Menachery VD et al. 2014). Mutating nsp16 also attenuates virulence in Middle East respiratory syndrome (MERS)‑CoV and reduces disease severity in infected mice (Menachery VD et al. 2017). Thus, nsp16 is critical to alter the type I IFN‑mediated innate antiviral response in SARS and MERS infections.
The amino acid sequence alignment of nsp14 and nsp16 from SARS-CoV-2 and of SARS-CoV-1 showed 95 and 93% of sequence identity respectively (Yoshimoto FK 2020). Structural studies suggest that properties and biological functions of SARS-CoV-2 nsp14 and nsp16 could be very similar to these of SARS-CoV-1 (Decroly E et al. 2011; Chen Y et al. 2011; Rosas-Lemus M et al. 2020; Lin S et al. 2020; Viswanathan T et al. 2020).
Where:
  SARS-CoV-1 gRNA:RTC:nascent RNA minus strand = complex of SARS-CoV-1 gRNA:RTC, SARS-CoV-1 nascent genomic RNA complement (minus strand) (NC_004718.3)
  SARS-CoV-1 gRNA:RTC = complex of RTC, cap-1, polyadenylated SARS coronavirus genomic RNA (plus strand) (NC_004718.3)
  RTC = complex of nsp16:nsp10, nsp3:nsp4:nsp6, nsp7:nsp8:nsp12:nsp14:nsp10:nsp13:nsp15
  nsp16:nsp10 = complex of nsp10, pp1ab-nsp16 (rep)(6776-7073)
  nsp10 = any of nsp10 (1a), nsp10 (rep)
  nsp3:nsp4:nsp6 = complex of nsp3:nsp4, nsp6
  nsp3:nsp4 = complex of nsp3, nsp4
  nsp3 = any of PL-PRO (1a) {N-glycosylated residue}, PL-PRO (rep) {N-glycosylated residue}
  nsp4 = any of pp1a-nsp4, pp1ab-nsp4 (rep)(2741-3240) {N-glycosylated residue at 2871}
  pp1a-nsp4: with N-glycosylated residue at 2871
  nsp6 = any of nsp6 (1a), nsp6 (rep)
  nsp7:nsp8:nsp12:nsp14:nsp10:nsp13:nsp15 = complex of nsp7:nsp8:nsp12:nsp14:nsp10:nsp13, nsp15 hexamer
  nsp7:nsp8:nsp12:nsp14:nsp10:nsp13 = complex of nsp7:nsp8:nsp12:nsp14:nsp10, Helicase (rep)(5302-5902)
  nsp7:nsp8:nsp12:nsp14:nsp10 = complex of Minimal RTC, nsp10:nsp14
  Minimal RTC = complex of nsp7:nsp8, nsp12 (rep), Non-structural protein 8
  nsp7:nsp8 = complex of Non-structural protein 8, Non-structural protein 7
  Non-structural protein 8 = any of nsp8 (1a), nsp8 (rep)
  Non-structural protein 7 = any of nsp7 (1a), nsp7 (rep)
  nsp10:nsp14 = complex of pp1ab-nsp14 (rep)(5903-6429), nsp10
  nsp15 hexamer = complex of 6 pp1ab-nsp15 (rep)(6430-6775)
  cap-1, polyadenylated SARS coronavirus genomic RNA (plus strand) (NC_004718.3): with 5'-end (N7-methyl 5'-triphospho-guanosine)-(2'-O-methyl-adenosine)(2−) residue at 1, Poly(A) at 29751
  SARS-CoV-1 dsRNA intermediates:DDX58:ATP = complex of 2 DDX58 (RIGI), SARS-CoV-1 gRNA:RTC:nascent RNA minus strand, 2 ATP
References, PMID: 29152578, 26187414, 24478444, 17210170, 20400512, 19208801, 21637813, 19576794, 15208624, 19574455, 18798692, 21085181, 22022266, 32447571, 32728018, 32709886, 32994211

Step 8. SARS-CoV-1 6 binds to NMI
Inputs: NMI + 6(1-63)
Outputs: NMI:6
Takes place in: cytosol
SARS-CoV-1 protein 6 binds to N-myc-interactor (NMI), a signaling pathway regulator involved in the innate immune system response (Cheng et al, 2015). NMI has been previously shown to be induced by IFN and to regulate IFN-dependent transcription (Zhu et al, 1999). Cheng et al also showed that protein 6 can promote the ubiquitin-dependent proteosomal degradation of NMI. It is unclear how exactly this happens and how much it contributes to suppression of the innate immune response in SARS.
Where:
  NMI:6 = complex of NMI, 6(1-63)
References, PMID: 25907116, 9989503

Step 9. SARS-CoV-1 S binds SFTPD 12mer
Inputs: S3:M:E:encapsidated SARS coronavirus genomic RNA: 7a:O-glycosyl 3a tetramer + SFTPD 12mer
Outputs: SFTPD:S3:M:E:encapsidated SARS-CoV-1 genomic RNA: 7a:O-glycosyl 3a tetramer
Takes place in: extracellular region
The pulmonary surfactant protein D (SP-D or SFTPD) binds to to the spike glycoprotein (S) of SARS-CoV-1 (Leth-Larsen R et al. 2007). SARS-CoV-1 S and SARS-CoV-2 S share 76% sequence identity and 86% sequence similarity with SARS-CoV-2 (Mohammed MEA 2021). Based on studies with the SARS-CoV-2 S protein, SFTPD inhibits binding of S to angiotensin-converting enzyme 2 (ACE2) receptor and prevents the virus entry and replication in human cells (Hsieh MH et al. 2021; Arroyo R et al. 2021).
Where:
  S3:M:E:encapsidated SARS coronavirus genomic RNA: 7a:O-glycosyl 3a tetramer = complex of S3:M lattice:E protein, 7a:O-glycosyl 3a tetramer, encapsidated SARS coronavirus genomic RNA (plus strand)
  S3:M lattice:E protein = complex of 75 complex N-glycan-PALM-Spike trimer, M lattice, 3 Ub-3xPalmC-E pentamer
  complex N-glycan-PALM-Spike trimer = complex of 3 complex N-glycan-PALM-Spike
  complex N-glycan-PALM-Spike: with palmitoylated-L-cysteine, N-glycosylated residue at 1056, N-glycosylated residue at 1080, N-glycosylated residue at 109, N-glycosylated residue at 1140, N-glycosylated residue at 1155, N-glycosylated residue at 1176, N-glycosylated residue at 118, N-glycosylated residue at 119, N-glycosylated residue at 158, N-glycosylated residue at 227, N-glycosylated residue at 269, N-glycosylated residue at 318, N-glycosylated residue at 330, N-glycosylated residue at 357, N-glycosylated residue at 589, N-glycosylated residue at 699, N-glycosylated residue at 783
  M lattice = complex of 600 N-glycan M {N-glycosylated residue at 4}, 600 M(1-221)
  Ub-3xPalmC-E pentamer = complex of 5 Ub-3xPalmC-E
  Ub-3xPalmC-E: with palmitoylated-L-cysteine at 40, palmitoylated-L-cysteine at 43, palmitoylated-L-cysteine at 44, ubiquitinylated lysine at 63
  7a:O-glycosyl 3a tetramer = complex of 7a, O-glycosyl 3a tetramer
  encapsidated SARS coronavirus genomic RNA (plus strand) = complex of 150 SUMO1-K62-p-S177-N dimer, m7GpppA-capped SARS-CoV-1 genomic RNA (plus strand) (NC_004718.3)
  SUMO1-K62-p-S177-N dimer = complex of 2 SUMO1-K62-ADPr-p-S177-N
  SUMO1-K62-ADPr-p-S177-N: with O-phospho-L-serine at 177, adenosine diphosphoribosyl (ADP-ribosyl) modified residue, sumoylated lysine at 62
  m7GpppA-capped SARS-CoV-1 genomic RNA (plus strand) (NC_004718.3): with 7-methylguanosine 5'-triphosphate(2−) group at 1
  SFTPD 12mer = complex of 4 SFTPD trimer
  SFTPD trimer = complex of 3 SFTPD
  SFTPD:S3:M:E:encapsidated SARS-CoV-1 genomic RNA: 7a:O-glycosyl 3a tetramer = complex of S3:M:E:encapsidated SARS coronavirus genomic RNA: 7a:O-glycosyl 3a tetramer, SFTPD 12mer
References, PMID: 34054808, 33850392, 34439781, 17412287

Step 10. C-ter TLR7 dimer binds TLR7, TLR8 ligands
Inputs: C-ter TLR7 dimer [endosome membrane] + TLR7, TLR8 ligands [endosome lumen]
Outputs: C-ter TLR7 dimer:TLR7, TLR8 ligands [endosome membrane]
Inhibitors (-): C-ter TLR7 dimer:HCQ [endosome membrane]
Endosomal recognition of viral single stranded (ss) RNA occurs by means of toll-like receptor 7 (TLR7) and TLR8. TLR7 and TLR8 detect GU-rich ssRNA sequences from the viral genomes of orthomyxovirus (influenza A), lentivirus (human immunodeficiency virus-1, HIV-1), vesiculovirus (vesicular stomatitis virus, VSV), enterovirus (coxsackie B virus), betacoronavirus (severe acute respiratory syndrome-associated coronavirus type 1, SARS-CoV-1 and SARS-CoV-2) and flavivirus (HCV and WNV) (Hemmi H et al. 2002; Jurk M et al. 2002; Diebold SS et al. 2004; Heil F et al. 2004; Cervantes-Barragan L et al. 2007; Li Y et al. 2013; Scheuplein VA et al. 2015; Campbell GR et al. 2021; reviewed in Lester SN & Li K 2014). Specifically, GU-rich ssRNA oligonucleotides derived from HIV-1, for example, stimulate dendritic cells (DC) and macrophages to secrete interferon-alpha and proinflammatory, as well as regulatory, cytokines (Heil F et al. 2004). This has been found to be mediated by TLR7, as well as TLR8. Similarly, ssRNA derived from SARS‑CoV‑1 induced mononuclear phagocytes to release considerable levels of pro‑inflammatory cytokines TNF‑a, IL‑6 and IL‑12 via TLR7 and TLR8 (Li Y et al. 2013). Bioinformatics scanning techniques showed that the SARS‑CoV‑2 genome contains a large number of fragments that could be recognized by TLR7/TLR8 (Moreno‑Eutimio MA et al. 2020). In human macrophages, GU-rich RNA derived from SARS-CoV-2, SARS-CoV-1, and HIV-1 triggered TLR8-mediated pro-inflammatory responses leading to activation of the NLRP3 inflammasome and IL-1β secretion (Campbell GR et al. 2021). Upon engagement of ssRNAs in endosomes, TLR7 and TLR8 initiate the MyD88‑dependent pathway, leading to production of type I and type III IFNs and proinflammatory mediators via activation of IRF7 and NF‑κB, respectively (reviewed in Lester SN & Li K 2014). In addition, imidazoquinoline compounds (e.g. imiquimod and R‑848, a small‑molecule immune response modifier that can induce the synthesis of interferon‑alpha) were reported to be ligands of TLR7 and TLR8 (Hemmi H et al. 2002; Jurk M et al. 2002; Diebold SS et al. 2004). Structural analyses have revealed that both TLR7 and TLR8 possess two binding sites (Zhang Z et al. 2016). Binding site 1 is highly conserved between TLR7 and TLR8 and binds nucleosides (guanosine (G) for TLR7 and uridine (U) for TLR8) or base analogs. Binding site 2 of TLR7 and TLR8 is less conserved and binds ssRNA with U(U) and U(G) motifs. TLR7 acts as a dual receptor for G and U‑containing ssRNAs. Binding of ssRNA to the site 2 of TLR7 strongly enhances the interaction of TLR7 and G at the first site leading to subsequent receptor dimerization. Conversely, chemical ligands are sufficiently potent to induce TLR7 dimerization by binding to the first site alone (Zhang Z et al. 2016, 2018). Further, upon ligand stimulation, the TLR8 dimer was reorganized such that the two C termini were brought into proximity (Tanji H et al. 2013). The loop between leucine‑rich repeat 14 (LRR14) and LRR15 was cleaved, but the N‑ and C‑terminal halves remained associated and contributed to ligand recognition and dimerization, which enables the downstream signaling activation of IRF and NF‑κB (Tanji H et al. 2013, 2016). Although TLR7 and TLR8 share structural homology and both sense viral GU-rich ssRNA, their binding affinities to TLR7/TLR8 ligands may differ (Li Y et al. 2013; Campbell GR et al. 2021). TLR7‑specific ligands generally induce IFN‑regulated cytokines, but TLR8‑specific ligands lead primarily to the production of proinflammatory cytokines (Gorden KB et al. 2005).
Hydroxychloroquine (HCQ) binds and antagonizes TLR7 (Lamphier M et al. 2014), and thus inhibits interferon alpha production. HCQ is used clinically to treat systemic lupus erythromatosis and other autoimmune disorders (Costedoat‑Chalumeau N et al. 2014).
Where:
  C-ter TLR7 dimer = complex of 2 C-ter TLR7
  TLR7, TLR8 ligands = any of GU-rich ssRNA, Imidazoquinoline compounds
  GU-rich ssRNA = any of SARS-CoV-1 GU-rich ssRNA, HIV1 GU-rich ssRNA, Influenza GU-rich ssRNA, SARS-CoV-2 GU-rich ssRNA
  Imidazoquinoline compounds = any of R-848, IMIQ
  R-848 = resiquimod
  IMIQ = imiquimod
  C-ter TLR7 dimer:TLR7, TLR8 ligands = complex of C-ter TLR7 dimer, TLR7, TLR8 ligands
  C-ter TLR7 dimer:HCQ = complex of C-ter TLR7 dimer, HCQ
  HCQ = hydroxychloroquine [Guide to Pharmacology:7198]
References, PMID: 14976261, 15661881, 11812998, 25609809, 32361001, 14976262, 23123977, 30566863, 24316048, 24855048, 27742543, 16985170, 26929371, 33718825, 24342772, 23520111, 12032557
Leads on, in another pathway, to: MyD88 interacts with the activated TLR receptor 7, 8 or 9 (in MyD88 dependent cascade initiated on endosome)

Step 11. SARS-CoV-1 nsp3 deubiquinates K63-linked pUb oligo-TRAF6 (TLR7/8 signaling)
Inputs: p-IRAK2:K63-linked pUb oligo-TRAF6 [endosome membrane]
Outputs: p-IRAK2:oligo-TRAF6 [endosome membrane] + ubiquitin [cytosol]
Catalysed by: RTC [double membrane vesicle viral factory outer membrane], K63-linked deubiquitinase activity (active unit: nsp3)
Severe acute respiratory syndrome coronavirus type 1(SARS-CoV-1) 1a-encoded papain-like protease (PLPro or nsp3) is primarily involved in SARS-CoV-1 replication. In addition, viral nsp3 is thought to remove ubiquitin (Ub) and ISG15 proteins from host cell proteins by recognizing a consensus motif LXGG (Lindner HA et al. 2005; Barretto N et al. 2005; Ratia K et al. 2006). As a de-ubiquitinating/de-ISGylating enzyme, viral nsp3 antagonizes host type I interferon (IFN) responses by blocking signal transducers and mediators (Lindner HA et al. 2005; Barretto N et al. 2005; Ratia K et al. 2006; reviewed in Báez-Santos YM et al. 2014). Dual luciferase reporters, western blotting and real-time PCR assays showed suppressed activation of transcription factors IRF-3, NF-κB and AP-1 in nsp3-expressing human promonocyte cells treated with imiquimod (IMQ), a TLR7 ligand (Li SW et al. 2016). Western blot analysis with anti-Lys48 and anti-Lys63 ubiquitin antibodies showed that PLPro (nsp3) removed Lys63-linked ubiquitin chains of TRAF3 and TRAF6, but not Lys48-linked ubiquitin chains in untreated and treated cells (Li SW et al. 2016). Thus, SARS-CoV-1 nsp3 is thought to inhibit TLR7-mediated cytokine production through removing Lys63-linked polyubiquitin chains of TRAF3/TRAF6.
Where:
  p-IRAK2:K63-linked pUb oligo-TRAF6 = complex of p-IRAK2, 3 K63polyUb-TRAF6
  p-IRAK2: with phosphorylated residue
  K63polyUb-TRAF6: with ubiquitinylated lysine at 124
  p-IRAK2:oligo-TRAF6 = complex of 2 TRAF6, TRAF6:p-IRAK2
  TRAF6:p-IRAK2 = complex of p-IRAK2, TRAF6
  ubiquitin = any of RPS27A(1-76), UBA52(1-76), UBB(1-76), UBB(77-152), UBB(153-228), UBC(1-76), UBC(77-152), UBC(153-228), UBC(229-304), UBC(305-380), UBC(381-456), UBC(457-532), UBC(533-608), UBC(609-684)
References, PMID: 16306591, 16306590, 16581910, 25554382, 27164085

Step 12. SARS-CoV-1 7a binds BST2
Inputs: BST2:BST2 + 7a
Outputs: SARS-CoV-1 7a:BST2
Takes place in: plasma membrane
Bone marrow stromal antigen 2 (BST2, also known as tetherin or CD317) is an interferon-inducible antiviral factor which restricts the release of diverse mammalian enveloped viruses by tethering nascent virions at the plasma membrane (Wang SM et al. 2014, 2019; Taylor JK et al. 2015; Perez-Caballero D et al. 2009). BST2 functions as a disulfide-linked homodimer (Andrew AJ et al. 2009; Wang SM et al. 2014). BST2 restricts the release of viruses that bud at the plasma membrane or intracellular compartments. Specifically, coronaviruses bud in the ER-Golgi apparatus intermediate compartment (ERGIC) and then released from the cell via vesicle fusion. In human cells, BST2 inhibited the release of human coronavirus 229E (hCoV-229E) and severe acute respiratory syndrome coronavirus type 1 (SARS-CoV-1) (Wang SM et al. 2014, 2019; Taylor JK et al. 2015). Many viruses have evolved antagonists to counteract BST2 antiviral activity. Coimmunoprecipitation experiments showed that the transmembrane protein SARS‐CoV-1 ORF7a (7a) interacted with BST2 upon co-expression in human embryonic kidney 293 (HEK293) cells (Taylor JK et al. 2015). Cellular localization studies revealed that 7a, an ERGIC resident viral protein, co-localized with BST2 at the plasma membrane upon co-expression in HEK293T cells (Taylor JK et al. 2015). The viral 7a protein reduced the tethering function of BST2 by interfering with BST2 glycosylation (Taylor JK et al. 2015).
This Reactome event shows binding of SARS-CoV-1 7a to host BST2 thus disrupting the antiviral effect of BST2.
Where:
  BST2:BST2 = complex of 2 BST2
  SARS-CoV-1 7a:BST2 = complex of BST2:BST2, 7a
References, PMID: 31199522, 19737401, 26378163, 19879838, 24418563

Step 13. SARS-CoV-1 9b binds TOMM70
Inputs: TOMM70 + 9b homodimer
Outputs: TOMM70:9b
Takes place in: mitochondrial outer membrane
The severe acute respiratory syndrome coronavirus type 1 (SARS)-CoV-1 open reading frame-9b protein (ORF-9b or 9b) is an accessory protein that may function during virus assembly (Xu K, et al. 2009) and may influence virus-host interplay and pathogenesis (Shi CS et al. 2014; Jiang HW et al. 2020). Structural studies revealed that viral 9b forms a 2-fold symmetric dimer constructed from two adjacent twisted β sheets with an amphipathic surface, and a central hydrophobic cavity that is thought to be involved in membrane attachment (Meier C et al. 2006). Self-interactions of 9b were also shown by co-immunoprecipitation (CoIP) assay in human embryonic kidney (HEK 293T) cells (von Brunn A et al. 2007).
SARS-CoV-1 9b is highly homologous to SARS-CoV-2 9b (Jiang HW et al. 2020; Gordon DE et al. 2020a). Both SARS-CoV-1 and SARS-CoV-2 9b proteins localize to the membrane of mitochondria to suppress host innate immunity (Shi CS et al. 2014; Jiang HW et al. 2020; Gordon DE et al. 2020a). Affinity purification using HEK 293T cells coupled with mass spectrometry (AP-MS) analysis identified direct interaction between the mitochondrial import receptor subunit TOM70 (TOMM70) protein and tagged 9b of SARS-CoV-1 and SARS-CoV-2 (Gordon DE et al. 2020a, b). Further, endogenous TOMM70 co-precipitated with Strep-tagged 9b from SARS-CoV-1 and SARS-CoV-2 expressed in both HEK293T and human lung epithelial A549 cells (Gordon DE et al. 2020a). Immunostaining of tagged SARS-CoV-1 9b and SARS-CoV-2 9b revealed that viral 9b co-localized with TOMM70 upon expression in HEK 293T cells or in a human epithelial cell line derived from cervical cancer (HeLaM) (Jiang HW et al. 2020; Gordon DE et al. 2020a). Similar findings were observed in SARS-CoV-2-infected human colorectal adenocarcinoma (Caco-2) cells (Gordon DE et al. 2020a). Thus, viral 9b:TOMM70 interaction is conserved between SARS-CoV-1 and SARS-CoV-2 (Jiang HW et al. 2020; Gordon DE et al. 2020a).
TOMM70 is a member of the TOM complex that transports cytosolic pre-proteins destined for the mitochondrial compartments (reviewed in Sokol AM et al. 2014; Kreimendahl S & Rassow J 2020). The C-terminal tetratricopeptide repeat (TPR) motifs in TOMM70 recognizes the internal mitochondrial targeting signals (MTSs) of mitochondrial protein precursors in the cytosol and mediates their translocation to the mitochondria (reviewed in Sokol AM et al. 2014; Kreimendahl S & Rassow J 2020). The molecular chaperone complexes of heat shock protein 90 kDa (HSP90) and HSP70 bind to the N-terminal TPR clamp domain of TOMM70 and thus facilitate delivery of precursor proteins to TOMM70 (Young JC et al. 2003; Zanphorlin LM et al. 2016). Further, TOMM70 is involved in the activation of antiviral immunity by interacting with the mitochondrial antiviral signaling protein (MAVS) (Liu XY et al. 2010). Association of TOMM70 with MAVS is thought to promote the recruitment of TBK1 and IRF3 to MAVS upon viral infection (Liu XY et al. 2010). Activated IRF3 translocates into the nucleus to induce the transcription of genes encoding type I interferons (IFN). SARS‑CoV-1 and SARS-CoV-2 9b localized to mitochondria and inhibited the MAVS-mediated production of type I IFNs by targeting TOMM70 (Jiang HW et al. 2020). Cryo–electron microscopy (cryo-EM) structure of the TOMM70:SARS-CoV-2 9b complex suggests that viral 9b binds to the substrate recognition site of TOMM70 thus competing with substrate proteins involved in the induction of type I IFN synthesis (Jiang HW et al. 2020; Gordon DE et al. 2020a; reviewed in Kreimendahl S & Joachim Rassow J 2020). Moreover, SARS-CoV-1 9b suppressed the MAVS-mediated signaling by recruiting poly(rC) binding protein 2 (PCBP2) and the HECT domain E3 ligase AIP4 (ITCH) which triggered the K48-linked polyubiquitination and subsequent degradation of MAVS via the proteasomal pathway (Shi CS et al. 2014).
This Reactome event shows SARS-CoV-1 9b binding to TOMM70.
Where:
  TOMM70:9b = complex of TOMM70, 9b homodimer
References, PMID: 12526792, 17520018, 16843897, 32353859, 20628368, 33019591, 33060197, 25135833, 19394665, 32728199, 27402847

Step 14. SARS-CoV-1 nsp1 binds to RCAN3
Inputs: nsp1 + RCAN3
Outputs: RCAN3:nsp1
Takes place in: cytosol
Calcipressin-3 (RCAN3), is a calcineurin inhibitor that down-regulates NFAT-dependent cytokine gene expression. SARS-CoV-1 nonstructural protein 1 (nsp1) binds to RCAN3, activating the Cyclophilin A/NFAT pathway, ultimately enhancing the induction of the IL-2 promoter. This effect may be part of the cause of the cytokine dysregulation seen in SARS-infected cells (Pfefferle et al, 2011; Law et al, 2007; Mulero et al, 2007).
Where:
  nsp1 = any of nsp1 (1a), nsp1 (rep)
  RCAN3:nsp1 = complex of RCAN3, nsp1
References, PMID: 17270291, 17035307, 22046132
Follows, from another pathway: nsp1-4 cleaves itself (in Maturation of replicase proteins)

Step 15. SARS-CoV-1 3b binds to RUNX1
Inputs: RUNX1 + 3b
Outputs: RUNX1:3b
Takes place in: nucleoplasm
SARS‑CoV‑1 3b, after translocating to the nucleus, binds to runt-related transcription factor 1 (RUNX1) and increases its promoting activity. RUNX1 plays a crucial role in development of myeloid and lymphoid lineage cells. Together with CBFB it forms core-binding factor (CBF), which further interacts with other transcription factors and co-activators or co-repressors on RUNX1 binding elements and regulates transcription of many target genes. 3b-dependent increase in the interleukin-2 (IL2) promoter activity relies on RUNX1b transcription factor complex binding. Additionally, 3b also affected its transactivation on the IL2 promoter by modulating phosphorylation levels of RUNX1b through ERK. Finally, 3b significantly enhances the RUNX1b transactivation potential on the endogenous CCL3 (MIP-1alpha) promoter (Varshney et al, 2012).
Where:
  RUNX1:3b = complex of RUNX1, 3b
References, PMID: 22253733

Step 16. nsp15 cleaves viral poly(U)-RNA
Inputs: SARS-CoV-1 dsRNA intermediates:RTC [double membrane vesicle viral factory outer membrane]
Outputs: 3'-UMP [cytosol] + SARS coronavirus gRNA with secondary structure:RTC:nascent RNA minus strand [double membrane vesicle viral factory outer membrane]
Catalysed by: RTC [double membrane vesicle viral factory outer membrane], RNA endonuclease activity producing 3'-phosphomonoesters, hydrolytic mechanism (active unit: nsp15 hexamer) (EC 3.1.27)
Nonstructural protein 15 (nsp15) of severe acute respiratory syndrome coronavirus type 1 (SARS-CoV-1) is a nidoviral RNA uridylate‐specific endoribonuclease (EndoU) with the C‐terminal catalytic NendoU domain (Bhardwaj K et al. 2006; Ricagno S et al. 2006; Kim Y et al. 2020; reviewed in Deng X & Baker SC 2018). In vitro, the EndoU activity of nsp15 cleaves single-stranded (ss) and double-stranded (ds) RNAs with a preference for the 3′-ends of uridylates (Ivanov KA et al. 2004; Bhardwaj K et al. 2004, 2006). Nsp15 is thought to cleave RNA through a ribonuclease A (RNase A)-like mechanism producing 2′‐3′ cyclic phosphodiester and 5′‐hydroxyl termini on the RNA products (Ricagno S et al. 2006; Bhardwaj K et al. 2006). The presence of Mn2+ enhanced nsp15 activity in vitro (Ivanov KA et al. 2004; Bhardwaj K et al. 2004). Biochemical studies revealed that SARS-CoV-1 nsp15 oligomerizes to form hexamers. The hexameric nsp15 binds RNA in solution (Guarino LA et al. 2005; Bhardwaj K et al. 2006). The crystal structures of nsp15 proteins from SARS-CoV-1, SARS-CoV-2, Middle East respiratory syndrome coronavirus (MERS-CoV) and murine hepatitis virus (MHV) confirmed that the biological unit of nsp15 is a hexamer (Ricagno S et al. 2006; Bhardwaj K et al. 2008; Xu X et la. 2006; Kim Y et al. 2020). The N-terminal domain (NTD) is important for oligomerization (Guarino LA et al. 2005; Joseph JS et al. 2007), and mutations that altered residues involved in subunit interactions generally resulted in the formation of catalytically inactive monomers (Bhardwaj K et al. 2008). MHV nsp15 has been shown to co-localize and interact with the replication/transcription complex (RTC)-associated proteins nsp8 and nsp12 in murine 17Cl-1 cells infected with MHV (Athmer J et al. 2017). Further, MERS-CoV nsp15 interacted with Nsp8 during both the pulldown and MST assays suggesting that coronavirus nsp15 functions in conjunction with the viral RTC (Zhang L et al. 2018). Though nsp15 is associated with the viral transcription/replication machinery, the role of nsp15 in viral replication remains unclear. MHV or human coronavirus 229E (HCoV-229E) that contain a catalytically-deficient nsp15 mutants stimulated MDA5 (IFIH1)-mediated IFN production and activated host dsRNA sensors such as PKR and RNase L in human and mouse cells (Kindler E et al. 2017; Deng X et al. 2017). The data suggest that SARS-CoV-1 nsp15 binds and cleaves viral polyuridine (polyU) RNA sequences degrading dsRNA at the site of viral RNA synthesis. The nsp15-mediated cleavage of RNA is thought to prevent an activation of host dsRNA sensors.
This Reactome event shows SARS-CoV-1 nsp15-mediated cleavage of viral poly(U) dsRNA and ssRNA substrates within the viral RTC.
Where:
  SARS-CoV-1 dsRNA intermediates:RTC = any of SARS-CoV-1 5'-poly(U)-gRNA complement (minus strand):RTC, SARS-CoV-1 gRNA:RTC: 5'-poly(U) RNA minus strand
  SARS-CoV-1 5'-poly(U)-gRNA complement (minus strand):RTC = complex of RTC, SARS-CoV-1 5'-poly(U)-gRNA complement (minus strand) (NC_004718.3)
  SARS-CoV-1 5'-poly(U)-gRNA complement (minus strand) (NC_004718.3): with Poly(U) at 29751
  SARS-CoV-1 gRNA:RTC: 5'-poly(U) RNA minus strand = complex of SARS-CoV-1 gRNA:RTC, SARS-CoV-1 nascent genomic 5'-poly(U)-RNA complement (minus strand) (NC_004718.3)
  SARS-CoV-1 nascent genomic 5'-poly(U)-RNA complement (minus strand) (NC_004718.3): with Poly(U) at 29751
  SARS coronavirus gRNA with secondary structure:RTC:nascent RNA minus strand = complex of SARS-CoV-1 nascent genomic RNA complement (minus strand) (NC_004718.3), SARS coronavirus gRNA with secondary structure:RTC
  SARS coronavirus gRNA with secondary structure:RTC = complex of RTC, cap-1, polyadenylated SARS coronavirus genomic RNA (plus strand) (NC_004718.3)
References, PMID: 18045871, 16828802, 32304108, 15507608, 16882730, 28484023, 16873248, 17409150, 16216269, 29307596, 15304651, 28143984, 30135128, 28158275
Follows, from another pathway: nsp15 binds nsp8 (in Assembly of the SARS-CoV-1 Replication-Transcription Complex (RTC))

Step 17. SARS-CoV-1 3a binds to caspase-1
Inputs: O-glycosyl 3a [plasma membrane] + Caspase-1 tetramer [cytosol]
Outputs: caspase-1 tetramer:O-glycosyl 3a [plasma membrane]
SARS-CoV-1 viroporin 3a is a membrane protein that translocates to the plasma membrane and, via shedding, to other cells. It forms a homotetrameric inward-rectifying potassium ion channel by itself, causing cell death (Chan CM et al. 2009; Freundt EC et al. 2010; Yue Y et al. 2018). Additionally, monomeric 3a directly binds to and activates caspase-1 to cleave interleukin 1 beta thus contributing to the necrotic cell death (Yue Y et al, 2018).
Where:
  Caspase-1 tetramer = complex of 2 Caspase-1 p10/p20 dimer
  Caspase-1 p10/p20 dimer = complex of CASP1(317-404), CASP1(120-297)
  caspase-1 tetramer:O-glycosyl 3a = complex of O-glycosyl 3a, Caspase-1 tetramer
References, PMID: 19398035, 19889773, 30185776
Follows, from another pathway: 3a localizes to the cell membrane (in Maturation of protein 3a)

Step 18. SARS-CoV-1 E transports Ca2+
Inputs: Ca2+ [endoplasmic reticulum-Golgi intermediate compartment]
Outputs: Ca2+ [cytosol]
Catalysed by: Ub-3xPalmC-E pentamer [endoplasmic reticulum membrane], monoatomic cation channel activity
Severe acute respiratory syndrome coronavirus type 1(SARS‑CoV‑1) E protein forms Ca2+ permeable protein‑lipid channels in ERGIC/Golgi membranes (Nieto‑Torres JL et al. 2015). Release of Ca2+ from ERGIC/Golgi lumen to the cytosol disrupts Ca2+ balance within cells contributing to the activation of the NLRP3 inflammasome (reviewed by Zhou Y et al. 2020).
References, PMID: 19593379, 32423023, 22832120, 26331680

Step 19. SARS-CoV-1 nsp3 deubiquinates K63-linked pUb-STING
Inputs: K63polyUb-STING (STING1) [endoplasmic reticulum membrane]
Outputs: MITA (STING1)(1-379) [endoplasmic reticulum membrane] + ubiquitin [cytosol]
Catalysed by: PL-PRO (1a) {N-glycosylated residue} [endoplasmic reticulum membrane], K63-linked deubiquitinase activity
Severe acute respiratory syndrome coronavirus type 1 (SARS-CoV-1) 1a-encoded papain-like protease (PLPro or nsp3) processes the viral replicase polyprotein and interacts with other viral proteins as well as RNA to form the replication/transcription complex (RTC) (Imbert I et al. 2008; reviewed in Báez-Santos YM et al. 2015; Lei J et al. 2018). In addition, viral nsp3 processes polyubiquitin (polyUb) chains and ISG15 substrates on host cell proteins by recognizing a consensus motif LXGG (Lindner HA et al. 2005; Barretto N et al. 2005; Ratia K et al. 2006; reviewed in Lei J et al. 2018). De-ubiquitinating and deISGylating activities of SARS-CoV-1 nsp3 (PLpro) antagonize the innate immune response during SARS-CoV-1 infection. Co-immunoprecipitation experiments revealed that nsp3 interacted with STING, TRAF3 and TBK1 and disrupted the formation of the STING:TRAF3:TBK1 complex in human embryonic kidney HEK293T cells upon coexpression of tagged human proteins and nsp3 (Chen X et al. 2014). STING dimerization was also substantially reduced in cells infected with SARS-CoV-1 (Sun L et al. 2012). Studies with truncated STING proteins showed that viral nsp3 interacted with STING through the transmembrane (TM) domains. As a de-ubiquitinating enzyme, viral nsp3 inhibited the ubiquitination of RIG-I, TRAF3, STING, TBK1, and IRF3 (Sun L et al. 2012; Chen X et al. 2014). The ubiquitination of these signaling proteins controls the formation of signaling complexes and the activation of IRF3 which leads to the production of type I IFN.
The Reactome event describes nsp3-mediated removal of K63-linked polyUb on STING.
Where:
  K63polyUb-STING (STING1): with ubiquitinylated lysine at 150
References, PMID: 16306591, 18255185, 16306590, 25554382, 16581910, 29128390, 24622840, 22312431
Leads on, in another pathway, to: STING dimerization (in STING mediated induction of host immune responses)